MNXR180933: geranylgeranyl-chlorophyllide b reductase

Reaction: Chlorophyll b (MNXM1108242) + 3 NADP(+) (MNXM5) = Geranylgeranyl-Chlorophyllide b (MNXM148258) + 3 NADPH (MNXM738702)
Not balanced or not checked.

The same reaction in each source database:
- ModelSEED rxn35395 (geranylgeranyl-chlorophyllide b reductase; R_GGCHLDBR): 3 NADPH + 3 H+ + geranylgeranyl-Chlorophyllide b = 3 NADP + Chlorophyll b
